Exchange and demand reactions in Arabidopsis thaliana
Subsystem of Published model iRS1597, a genome-scale metabolic model of Arabidopsis thaliana. It holds 15 reactions.

Boundary reactions, cytoplasm, leaves the system: Biomass; alpha-D-Glucose; beta-D-Fructose; Maltose; hvo; Sucrose.

Boundary reactions, cytoplasm, enters the system: CO2; Hydrogen sulfide; Sulfate; hvi; Orthophosphate; Nitrate; NH3.

Boundary reactions, cytoplasm, both ways: H2O; Oxygen.